MNXR112473: R08987

Reaction: S-adenosyl-L-homocysteine + N(1),N(5)-dihydroxyferuloyl-N(10)-sinapoyl spermidine + H(+) = S-adenosyl-L-methionine + N(1),N(5),N(10)-tris[(E)-5-hydroxyferuloyl]spermidine
Mass and charge balanced.
Compounds:
- S-adenosyl-L-homocysteine (MNXM1102167; chebi:57856), C14H20N6O5S, charge 0, SMILES NC1=NC=NC2=C1N=CN2[C@@H]1O[C@H](CSCC[C@H]([NH3+])C(=O)[O-])[C@@H](O)[C@H]1O
- N(1),N(5)-dihydroxyferuloyl-N(10)-sinapoyl spermidine (MNXM12320; chebi:61516), C38H45N3O12, charge 0, SMILES COC1=CC(/C=C/C(=O)NCCCN(CCCCNC(=O)/C=C/C2=CC(OC)=C(O)C(OC)=C2)C(=O)/C=C/C2=CC(O)=C(O)C(OC)=C2)=CC(O)=C1O
- H(+) (MNXM1; mnx:PROTON), H, charge 1, SMILES [H+]
- S-adenosyl-L-methionine (MNXM1363767; chebi:59789), C15H23N6O5S, charge 1, SMILES C[S+](CC[C@H]([NH3+])C(=O)[O-])C[C@H]1O[C@@H](N2C=NC3=C2N=CN=C3N)[C@H](O)[C@@H]1O
- N(1),N(5),N(10)-tris[(E)-5-hydroxyferuloyl]spermidine (MNXM1372239; chebi:232335), C37H43N3O12, charge 0, SMILES COC1=CC(/C=C/C(=O)N(CCCCNC(=O)/C=C/C2=CC(OC)=C(O)C(O)=C2)CCCNC(=O)/C=C/C2=CC(OC)=C(O)C(O)=C2)=CC(O)=C1O
EC numbers: 2.1.1.-

The same reaction in each source database:
- KEGG R08987: N1,N5,N10-Tri(hydroxyferuloyl) spermidine + S-Adenosyl-L-methionine <=> N1,N5-Di(hydroxyferuloyl)-N10-sinapoyl spermidine + S-Adenosyl-L-homocysteine
- ModelSEED rxn15891 (R08987): S-Adenosyl-L-methionine + N1,N5,N10-Tri-(hydroxyferuloyl)-spermidine = S-Adenosyl-homocysteine + H+ + N1,N5-Tri-di(hydroxyferuloyl)-N10-sinapoyl-spermidine
